# Mitochondrial BOLA3-GLRX5 iron-sulfur cluster assembly complex
Type: complex
Organism: Homo sapiens
Identifier: SIGNOR-C638
Members: GLRX5, BOLA3

Curated causal relations that act on it:
BOLA3 (BolA-like protein 3) is a component of Mitochondrial BOLA3-GLRX5 iron-sulfur cluster assembly complex (complex).
  Evidence (PMID 27532772): Here, we characterize the BOLA family proteins Bol1 and Bol3 as specific mitochondrial ISC assembly factors that facilitate [4Fe-4S] cluster insertion into a subset of mitochondrial proteins such as lipoate synthase and succinate dehydrogenase. Bol1-Bol3 perform largely overlapping functions, yet cannot replace the ISC protein Nfu1 that also participates in this phase of Fe/S protein biogenesis. Bol1 and Bol3 form dimeric complexes with both monothiol glutaredoxin Grx5 and Nfu1. Complex formation differentially influences the stability of the Grx5-Bol-shared Fe/S clusters.

GLRX5 (Glutaredoxin-related protein 5, mitochondrial) is a component of Mitochondrial BOLA3-GLRX5 iron-sulfur cluster assembly complex (complex).
  Evidence (PMID 27532772): Here, we characterize the BOLA family proteins Bol1 and Bol3 as specific mitochondrial ISC assembly factors that facilitate [4Fe-4S] cluster insertion into a subset of mitochondrial proteins such as lipoate synthase and succinate dehydrogenase. Bol1-Bol3 perform largely overlapping functions, yet cannot replace the ISC protein Nfu1 that also participates in this phase of Fe/S protein biogenesis. Bol1 and Bol3 form dimeric complexes with both monothiol glutaredoxin Grx5 and Nfu1. Complex formation differentially influences the stability of the Grx5-Bol-shared Fe/S clusters.